atractylenolide II
Homo sapiens, Comparative Toxicogenomics Database, MeSH C458582

Atractylenolide II results in increased activity of protein:
- NR1H4 (PMID 36542898)

Atractylenolide II results in increased expression of mRNA:
- NR1H4 (PMID 36542898)
